Reaction: 5,6-bis(diphospho)-1D-myo-inositol tetrakisphosphate [side 1] = 5,6-bis(diphospho)-1D-myo-inositol tetrakisphosphate [side 2]
Mass and charge balanced. Transport between compartments.

The same reaction in each source database:
- BiGG: Diphosphoinositol tetrakisphosphate C6H7O24P6 [nucleus] = Diphosphoinositol tetrakisphosphate C6H7O24P6 [cytosol]
- VMH: Diphosphoinositol tetrakisphosphate [cytosol] => Diphosphoinositol tetrakisphosphate [nucleus]

Names: Diphosphatidylinositol tetrakisphosphate nuclear transport (diffusion)

Source identifiers: BiGG PPMI1346Ptn, VMH PPMI1346Ptn
MetaNetX MNXR138716
